(GlcN)1(Ino-P)1 (cpd21598) in ModelSEED biochemistry

KEGG G00144

Formed in:
- H2O + (GlcNAc)1(Ino-P)1 <=> Acetate + (GlcN)1(Ino-P)1 (rxn39529)
Consumed in:
- Palmitoyl-CoA + (GlcN)1(Ino-P)1 <=> CoA + (GlcN)1(Ino(acyl)-P)1 (rxn31480)
- H2O + (GlcN)1(Ino-P)1 <=> 1,2-diacyl-sn-glycerol 3-phosphate + 6-(alpha-D-glucosaminyl)-1D-myo-inositol (rxn39735)